MNXR186154: Pup amidohydrolase

Reaction: alpha-Aminoadipate carrier protein LysW (MNXM10647) + NH4(+) (MNXM729302) = Pup-C-terminal-L-glutamine (MNXM1091436) + H2O (WATER)
Not balanced or not checked.
Compounds:
- alpha-Aminoadipate carrier protein LysW (MNXM10647; keggC:C19885), C5H8NO4*, charge 0, SMILES [*]N[C@@H](CCC(=O)O)C(=O)O
- NH4(+) (MNXM729302; chebi:28938), H4N, charge 1, SMILES [H][N+]([H])([H])[H]
- Pup-C-terminal-L-glutamine (MNXM1091436; seedM:cpd36773), C5H9N2O3*, charge 0, SMILES [*][NH2+][C@@H](CCC(N)=O)C(=O)[O-]
- H2O (WATER; mnx:WATER), H2O, charge 0, SMILES [H]O[H]
EC numbers: 3.5.1.119 (Pup amidohydrolase)

The same reaction in each source database:
- ModelSEED rxn45186: H2O + Pup-C-terminal-L-glutamine = NH3 + alpha-Aminoadipate carrier protein LysW
